Data on one enzyme class from the literature (BRENDA)
Reaction: S-adenosyl-L-methionine + guanine1516 in 16S rRNA = S-adenosyl-L-homocysteine + N2-methylguanine1516 in 16S rRNA

Substrates and products:
- S-adenosyl-L-methionine + guanine1516 in 16S rRNA -> S-adenosyl-L-homocysteine + N2-methylguanine1516 in 16S rRNA; Escherichia coli [Basturea 2012]

Subunits:
- x * 29000, recombinant enzyme fused with an N-terminal His-tag, SDS-PAGE; Escherichia coli [Basturea 2012]

Molecular weight:
- 29000 Da (x * 29000, recombinant enzyme fused with an N-terminal His-tag, SDS-PAGE); Escherichia coli [Basturea 2012]

Cloning:
- expressed in Escherichia coli BL21(DE3) cells; Escherichia coli [Basturea 2012]

Enzyme: EC 2.1.1.242: 16S rRNA (guanine1516-N2)-methyltransferase.
Class: Transferases > Transferring one-carbon groups > Methyltransferases
Synonyms: 16S rRNA (guanine1516-N2)-methyltransferase, RsmJ, YhiQ
Protein:
- rsmJ (P68568); Escherichia coli [Basturea 2012]
Names used:
- 16S rRNA (guanine1516-N2)-methyltransferase; Escherichia coli [Basturea 2012]
- RsmJ; Escherichia coli [Basturea 2012]
- YhiQ; Escherichia coli [Basturea 2012]

References:
[Basturea 2012] Basturea, G.N.; Dague, D.R.; Deutscher, M.P.; Rudd, K.E. YhiQ is RsmJ, the methyltransferase responsible for methylation of G1516 in 16S rRNA of E. coli (2012), J. Mol. Biol., 415, 16-21.